Candidate Homo sapiens genes, from OCR of the figure and alias matching: GNAO1, GNAI1, GNAI2, GNAI3, GNAT1, GNAT2, GNAT3, GNAZ, SPMAP2L, PTPN5, WDR4, CTSL, NLN, SPRN, STATH, SGCD, MIA, SAT1, GNAS, GNAL

Caption: Schematic representation of monoterpene indole alkaloids (MIA) biosynthetic pathway. MEP: methylerythritol phosphate, DAHP: 3-deoxy-D-arabino-heptulosonate-7-phosphate, TDC: tryptophan decarboxylase, IDI: isopentenyl-diphosphate Delta-isomerase, DXS: 1-deoxy-D-xylulose 5-phosphate synthase, GPPS: geranyl-pyrophosphate synthase, SLS: secologanin synthase, LAMT: loganic acid O-methyltransferase, 7DLH: 7-deoxyloganic acid hydroxylase, 7DLGT: 7-deoxyloganetic acid glucosyl transferase, 7DLS: 7-deoxyloganetic acid synthase, IO: iridoid oxidase, IRS: iridoid synthase, 8HGO: 8-hydroxygeraniol oxidoreductase, G8H: geraniol 8-hydroxylase, STR: strictosidine synthase, SGD: strictosidine β-D-glucosidase, GS: geissoschizine synthase, GO: geissoschizine oxidase, SAT: stemmadenine O-acetyltransferase, PAS: precondylocarpine acetate synthase, DPAS: dihydroprecondylocarpine acetate synthase
Paper: The Madagascar palm genome provides new insights on the evolution of Apocynaceae specialized metabolism. Clément Cuello, et al. Heliyon. 2024 Mar 30;10(6). PMC10963385, F1
Pathway figure: Monoterpene indole alkaloids (MIA) biosynthetic pathway
